Bortezomib
organism not stated, Comparative Toxicogenomics Database, MeSH D000069286

Bortezomib results in decreased expression of protein:
- BIRC5, SKP2, XIAP (PMID 18451165)
- BCL2 (PMID 15131062)
- IL2 (PMID 16282346)
- KIT (PMID 20028860)

Bortezomib results in increased expression of protein:
- BAX, CDKN1A (PMID 15131062)
- CDKN1B (PMID 18451165)
- H2AX (PMID 20028860)
- RUNX2 (PMID 19894220)

Bortezomib results in increased activity of protein:
- ATF3, ATF4, PMAIP1 (PMID 19164757)
- CASP8 (PMID 20026740)

Bortezomib results in decreased expression of mRNA:
- EPO, VEGFA (PMID 18174379)
- KIT (PMID 20028860)

Bortezomib affects the localization of protein:
- CDKN1B (PMID 17148762)

Bortezomib results in decreased activity of protein:
- HIF1A (PMID 18174379)

Interactions in context:
- Bortezomib results in decreased degradation of and results in increased expression of ABCC1 protein mutant form (PMID 22232552)
- Bortezomib promotes the reaction [HIF1AN protein binds to HIF1A protein] (PMID 18174379)
- TRAF6 protein results in increased susceptibility to Bortezomib (PMID 27150054)

Effects on cell and tissue processes:
- ABT-737 promotes the reaction [Bortezomib results in increased apoptotic process], in Cell Line, Tumor (PMID 18591385)
- ABT-737 promotes the reaction [Bortezomib results in increased apoptotic process], in Tumor Cells, Cultured (PMID 18591385)
- Bortezomib results in increased apoptotic process, in Myeloid Cells, Cell Line, Tumor (PMID 20068223)
- Bortezomib results in increased apoptotic process, in T-Lymphocytes (PMID 16282346, 17990182)
- Bortezomib results in increased apoptotic process, in Cell Line, Tumor (PMID 15131062, 18591385)
- Bortezomib results in increased apoptotic process, in Breast, Cell Line, Tumor (PMID 17148762)
- Bortezomib results in increased apoptotic process, in Colon, Cell Line, Tumor (PMID 18451165)
- Bortezomib results in increased apoptotic process, in Bone and Bones, Cell Line, Tumor (PMID 19894220)
- Bortezomib results in increased apoptotic process, in Bone and Bones (PMID 19894220)
- Bortezomib results in increased apoptotic process, in Gastrointestinal Tract, Stromal Cells (PMID 20028860)
- Bortezomib results in increased apoptotic process, in Myeloid Progenitor Cells (PMID 20068223)
- [tubacin analog co-treated with Bortezomib] results in increased apoptotic process, in Ovary, Tumor Cells, Cultured (PMID 19010849)
- Bortezomib results in decreased cell cycle, in Cell Line, Tumor (PMID 15131062)
- Bortezomib results in increased cell death (PMID 18174379)
- Bortezomib results in decreased cell population proliferation, in T-Lymphocytes (PMID 16282346)
- Bortezomib results in decreased cell population proliferation, in Colon, Cell Line, Tumor (PMID 18451165)
- Bortezomib results in decreased cell population proliferation, in Cell Line, Tumor (PMID 15131062)
- Bortezomib results in decreased cell population proliferation, in Bone and Bones, Cell Line, Tumor (PMID 19894220)
- Bortezomib results in decreased cell population proliferation, in Bone and Bones (PMID 19894220)
- Bortezomib results in decreased cell population proliferation, in Myeloid Cells, Cell Line, Tumor (PMID 20068223)
- Bortezomib results in decreased cell population proliferation, in Myeloid Progenitor Cells (PMID 20068223)
- Bortezomib results in decreased proteasomal protein catabolic process (PMID 21634429)
- Bortezomib results in decreased protein ubiquitination, in Cells, Cultured (PMID 15486193)
- Bortezomib results in decreased protein ubiquitination (PMID 19164757)
- ABT-737 promotes the reaction [Bortezomib results in decreased regulation of mitochondrial membrane potential], in Cell Line, Tumor (PMID 18591385)
- Bortezomib results in decreased regulation of mitochondrial membrane potential, in Cell Line, Tumor (PMID 18591385)
